Curated chemical-gene interactions, Comparative Toxicogenomics Database
Organism: organism not stated

The compound results in decreased activity of protein:
- NR3C1 (PMID 19255438)

Compound: 17 alpha-Hydroxyprogesterone Caproate (MeSH D000077713)
